# O1c-O2b:*-C1b:P1b-P1b
KEGG reaction class RC00425 (atom-type changes at the reaction centre, the different atoms and the matched atoms)

## Substrate-product pairs
- sn-Glycerol 3-phosphate / sn-Glycero-3-phosphocholine
- Ethanolamine phosphate / Phosphatidylethanolamine
- Ethanolamine phosphate / 1-(1-Alkenyl)-sn-glycero-3-phosphoethanolamine
- 1-(1-Alkenyl)-sn-glycero-3-phosphoethanolamine / 1-(1-Alkenyl)-sn-glycero-3-phosphate
- 1D-myo-Inositol 1,4-bisphosphate / 1-Phosphatidyl-1D-myo-inositol 4-phosphate
- Sphingomyelin / Choline phosphate
- sn-Glycerol 3-phosphate / Phosphatidylglycerol
- Ethanolamine phosphate / L-Serine-phosphoethanolamine
- Inositol 1-phosphate / 1-Phosphatidyl-D-myo-inositol
- sn-Glycerol 3-phosphate / sn-Glycero-3-phosphoethanolamine
- Choline phosphate / sn-Glycero-3-phosphocholine
- O-1-Alk-1-enyl-2-acyl-sn-glycero-3-phosphoethanolamine / 2-Acyl-1-(1-alkenyl)-sn-glycero-3-phosphate
- Phosphatidylethanolamine / Phosphatidate
- Ethanolamine phosphate / O-1-Alk-1-enyl-2-acyl-sn-glycero-3-phosphoethanolamine
- Phosphatidylcholine / Phosphatidate
- Phosphatidylcholine / Choline phosphate
- D-myo-Inositol 1,4,5-trisphosphate / 1-Phosphatidyl-D-myo-inositol 4,5-bisphosphate
- D-Glucose 1-phosphate / 6-(D-Glucose-1-phospho)-D-mannosylglycoprotein
- 1-Alkyl-sn-glycero-3-phosphate / 1-Alkyl-sn-glycero-3-phosphoethanolamine
- Inositol 1-phosphate / sn-Glycero-3-phospho-1-inositol
- Sphingomyelin / Ceramide 1-phosphate

## Reactions
- sn-Glycero-3-phosphocholine + H2O <=> Choline + sn-Glycerol 3-phosphate (R01030)
- Phosphatidylethanolamine + H2O <=> 1,2-Diacyl-sn-glycerol + Ethanolamine phosphate (R02052)
- 1-(1-Alkenyl)-sn-glycero-3-phosphoethanolamine + H2O <=> 1-(1-Alkenyl)-sn-glycerol + Ethanolamine phosphate (R07380)
- 1-(1-Alkenyl)-sn-glycero-3-phosphoethanolamine + H2O <=> 1-(1-Alkenyl)-sn-glycero-3-phosphate + Ethanolamine (R07388)
- 1-Phosphatidyl-1D-myo-inositol 4-phosphate + H2O <=> 1D-myo-Inositol 1,4-bisphosphate + 1,2-Diacyl-sn-glycerol (R10952)
- Sphingomyelin + H2O <=> N-Acylsphingosine + Choline phosphate (R02541)
- Phosphatidylglycerol + H2O <=> 1,2-Diacyl-sn-glycerol + sn-Glycerol 3-phosphate (R02027)
- L-Serine-phosphoethanolamine + H2O <=> L-Serine + Ethanolamine phosphate (R02817)
- 1-Phosphatidyl-D-myo-inositol + H2O <=> Inositol 1-phosphate + 1,2-Diacyl-sn-glycerol (R03332)
- sn-Glycero-3-phosphoethanolamine + H2O <=> Ethanolamine + sn-Glycerol 3-phosphate (R01470)
- sn-Glycero-3-phosphocholine + H2O <=> Glycerol + Choline phosphate (R02591)
- O-1-Alk-1-enyl-2-acyl-sn-glycero-3-phosphoethanolamine + H2O <=> 2-Acyl-1-(1-alkenyl)-sn-glycero-3-phosphate + Ethanolamine (R07385)
- Phosphatidylethanolamine + H2O <=> Ethanolamine + Phosphatidate (R02051)
- O-1-Alk-1-enyl-2-acyl-sn-glycero-3-phosphoethanolamine + H2O <=> 1-Alkenyl-2-acylglycerol + Ethanolamine phosphate (R07381)
- Phosphatidylcholine + H2O <=> Phosphatidate + Choline (R01310)
- Phosphatidylcholine + H2O <=> 1,2-Diacyl-sn-glycerol + Choline phosphate (R01312)
- 1-Phosphatidyl-D-myo-inositol 4,5-bisphosphate + H2O <=> D-myo-Inositol 1,4,5-trisphosphate + 1,2-Diacyl-sn-glycerol (R03435)
- 6-(D-Glucose-1-phospho)-D-mannosylglycoprotein + H2O <=> D-Glucose 1-phosphate + D-Mannosylglycoprotein (R04180)
- 1-Alkyl-sn-glycero-3-phosphoethanolamine + H2O <=> 1-Alkyl-sn-glycero-3-phosphate + Ethanolamine (R04362)
- sn-Glycero-3-phospho-1-inositol + H2O <=> Glycerol + Inositol 1-phosphate (R03331)
- Sphingomyelin + H2O <=> Choline + Ceramide 1-phosphate (R02542)

## Pathways
- Inositol phosphate metabolism (rn00562)
- Glycerophospholipid metabolism (rn00564)
- Ether lipid metabolism (rn00565)
- Sphingolipid metabolism (rn00600)
- Metabolic pathways (rn01100)
- Biosynthesis of secondary metabolites (rn01110)

## Orthologs
- phospholipase C [EC:3.1.4.3] (K01114)
- phospholipase D1/2 [EC:3.1.4.4] (K01115)
- phosphatidylinositol phospholipase C, gamma-1 [EC:3.1.4.11] (K01116)
- sphingomyelin phosphodiesterase [EC:3.1.4.12] (K01117)
- ectonucleotide pyrophosphatase/phosphodiesterase family member 2 [EC:3.1.4.39] (K01122)
- sphingomyelin phosphodiesterase D [EC:3.1.4.41] (K01123)
- glycerophosphoryl diester phosphodiesterase [EC:3.1.4.46] (K01126)
- 1-phosphatidylinositol phosphodiesterase [EC:4.6.1.13] (K01771)
- sphingomyelin synthase / ceramide phosphoethanolamine synthase / phosphatidylethanolamine phospholipase C [EC:2.7.8.27 2.7.8.48 3.1.4.62] (K04714)
- phosphatidylinositol phospholipase C, delta [EC:3.1.4.11] (K05857)
- phosphatidylinositol phospholipase C, beta [EC:3.1.4.11] (K05858)
- phosphatidylinositol phospholipase C, gamma-2 [EC:3.1.4.11] (K05859)
- phosphatidylinositol phospholipase C, epsilon [EC:3.1.4.11] (K05860)
- phosphatidylinositol phospholipase C, zeta [EC:3.1.4.11] (K05861)
- ectonucleotide pyrophosphatase/phosphodiesterase family member 6 [EC:3.1.4.-] (K08743)
- sphingomyelin phosphodiesterase [EC:3.1.4.12] (K12350)
- sphingomyelin phosphodiesterase 2 [EC:3.1.4.12] (K12351)
- sphingomyelin phosphodiesterase 3 [EC:3.1.4.12] (K12352)
- sphingomyelin phosphodiesterase 4 [EC:3.1.4.12] (K12353)
- ectonucleotide pyrophosphatase/phosphodiesterase family member 7 [EC:3.1.4.12] (K12354)
- phospholipase C / alpha-toxin [EC:3.1.4.3] (K16619)
- phospholipase D3/4 [EC:3.1.4.4] (K16860)
- phospholipase D [EC:3.1.4.4] (K17717)
- phosphatidylglycerol phospholipase C [EC:3.1.4.-] (K18694)
- glycerophosphocholine phosphodiesterase GPCPD1 [EC:3.1.4.2] (K18695)
- glycerophosphodiester phosphodiesterase [EC:3.1.4.46] (K18696)
- phosphatidylinositol phospholipase C, eta [EC:3.1.4.11] (K19006)
- lysophospholipase D [EC:3.1.4.39] (K22387)
- ceramide phosphoethanolamine synthase / phosphatidylethanolamine phospholipase C [EC:2.7.8.48 3.1.4.62] (K22697)
- glycerophosphocholine phosphodiesterase [EC:3.1.4.2] (K28873)
- sphingomyelin phosphodiesterase [EC:3.1.4.12] (K28874)
